KgrE, Protease/Exporter (MITE MITE0000537; uniprot S1RQJ4, genpept ESK61474.1)

Likely requires the full precursor peptide for substrate recognition and tailoring.

Reaction 1: hydrolysis. Cleavage of enteropeptin precursor peptide to yield final enteropeptin product.
  CCC(C)C(NC(=O)C(CO)NC(=O)C1CCCN1C(=O)C1CCCN1C(=O)C1CSC(CCCNC)(NC(=O)CNC(=O)C(CCCCN)NC(=O)C(CCSC)NC(=O)C(CO)NC(=O)C(CC(=O)O)NC(=O)C(NC(=O)C(NC(=O)C(CCC(=O)O)NC(=O)C(CO)NC(=O)C(NC(=O)C(CO)NC(=O)C(NC(=O)C2CCCN2C(=O)C(NC(=O)C(NC(=O)C(CCC(=O)O)NC(=O)C(CC(C)C)NC(=O)C(NC(=O)C(CCC(=O)O)NC(=O)C(NC(=O)C(CCCCN)NC(=O)C(CCCNC(=N)N)NC(=O)C(CCC(=O)O)NC(=O)C(CCSC)NC(=O)C(CCC(=O)O)NC(=O)C(CCC(=O)O)NC(=O)C(NC(=O)C(CCCCN)NC(=O)C(CCC(=O)O)NC(=O)C(NC(=O)C(CC(C)C)NC(=O)C(CCCCN)NC(=O)C(NC(=O)C(CCC(=O)O)NC(=O)C(CCC(=O)O)NC(=O)C(CC(C)C)NC(=O)C(C)NC(=O)C(NC(=O)C(CCC(=O)O)NC(=O)C(N)CCSC)C(C)O)C(C)CC)C(C)CC)C(C)C)C(C)O)C(C)CC)C(C)CC)C(C)C)C(C)O)C(C)C)C(C)CC)C(C)C)C(=O)N1)C(=O)NC(CO)C(=O)NCC(=O)NC(CC(C)C)C(=O)NC(C(=O)NC(CCC(=O)O)C(=O)NC(C(=O)NC(CCC(=O)O)C(=O)NC(CCC(N)=O)C(=O)NC(CC(=O)O)C(=O)NC(CC(C)C)C(=O)O)C(C)CC)C(C)C => CNCCCC1(NC(=O)CNC(=O)C(CCCCN)NC(=O)C(N)CCSC)SCC(C(=O)N2CCCC2C(=O)N2CCCC2C(=O)NC(CO)C(=O)O)NC1=O (Conversion of enteropeptin precursor peptide into mature enteropeptin product.)
  reaction SMARTS: [#6:1]-[#6:2]-[#6:3](-[#6:5](-[#6:358](-[#7:360]-[#6:361](-[#6:364](-[#7:366]-[#6:367]-[#6:368](-[#7:370]-[#6:371](-[#6:376](-[#7:378]-[#6:379](-[#6:434](-[#6:436])-[#6:435])-[#6:380](-[#7:382]-[#6:383](-[#6:389](-[#7:391]-[#6:392](-[#6:430](-[#6:432]-[#6:433])-[#6:431])-[#6:393](-[#7:395]-[#6:396](-[#6:402](-[#7:404]-[#6:405](-[#6:411](-[#7:413]-[#6:414](-[#6:419](-[#7:421]-[#6:422](-[#6:427](-[#8:429])=[#8:428])-[#6:423]-[#6:424](-[#6:426])-[#6:425])=[#8:420])-[#6:415]-[#6:416](-[#8:418])=[#8:417])=[#8:412])-[#6:406]-[#6:407]-[#6:408](=[#8:410])-[#7:409])=[#8:403])-[#6:397]-[#6:398]-[#6:399](-[#8:401])=[#8:400])=[#8:394])=[#8:390])-[#6:384]-[#6:385]-[#6:386](-[#8:388])=[#8:387])=[#8:381])=[#8:377])-[#6:372]-[#6:373](-[#6:375])-[#6:374])=[#8:369])=[#8:365])-[#6:362]-[#8:363])=[#8:359])-[#7:6]-[#6:7](-[#6:9](-[#7:12]-[#6:13](-[#6:15]1-[#7:19](-[#6:20](-[#6:22]2-[#7:26](-[#6:27](-[#6:29]3-[#7:357]-[#6:355](=[#8:356])-[#6:32](-[#7:38]-[#6:39](-[#6:41]-[#7:42]-[#6:43](-[#6:45](-[#7:51]-[#6:52](-[#6:54](-[#7:59]-[#6:60](-[#6:62](-[#7:65]-[#6:66](-[#6:68](-[#7:73]-[#6:74](-[#6:76](-[#6:352](-[#6:354])-[#6:353])-[#7:77]-[#6:78](-[#6:80](-[#6:348](-[#6:350]-[#6:351])-[#6:349])-[#7:81]-[#6:82](-[#6:84](-[#7:90]-[#6:91](-[#6:93](-[#7:96]-[#6:97](-[#6:99](-[#6:345](-[#6:347])-[#6:346])-[#7:100]-[#6:101](-[#6:103](-[#7:106]-[#6:107](-[#6:109](-[#6:342](-[#8:344])-[#6:343])-[#7:110]-[#6:111](-[#6:113]4-[#7:117](-[#6:118](-[#6:120](-[#6:339](-[#6:341])-[#6:340])-[#7:121]-[#6:122](-[#6:124](-[#6:335](-[#6:337]-[#6:338])-[#6:336])-[#7:125]-[#6:126](-[#6:128](-[#7:134]-[#6:135](-[#6:137](-[#7:142]-[#6:143](-[#6:145](-[#6:331](-[#6:333]-[#6:334])-[#6:332])-[#7:146]-[#6:147](-[#6:149](-[#7:155]-[#6:156](-[#6:158](-[#6:328](-[#8:330])-[#6:329])-[#7:159]-[#6:160](-[#6:162](-[#7:168]-[#6:169](-[#6:171](-[#7:179]-[#6:180](-[#6:182](-[#7:188]-[#6:189](-[#6:191](-[#7:196]-[#6:197](-[#6:199](-[#7:205]-[#6:206](-[#6:208](-[#7:214]-[#6:215](-[#6:217](-[#6:325](-[#6:327])-[#6:326])-[#7:218]-[#6:219](-[#6:221](-[#7:227]-[#6:228](-[#6:230](-[#7:236]-[#6:237](-[#6:239](-[#6:321](-[#6:323]-[#6:324])-[#6:322])-[#7:240]-[#6:241](-[#6:243](-[#7:248]-[#6:249](-[#6:251](-[#7:257]-[#6:258](-[#6:260](-[#6:317](-[#6:319]-[#6:320])-[#6:318])-[#7:261]-[#6:262](-[#6:264](-[#7:270]-[#6:271](-[#6:273](-[#7:279]-[#6:280](-[#6:282](-[#7:287]-[#6:288](-[#6:290](-[#7:292]-[#6:293](-[#6:295](-[#6:314](-[#8:316])-[#6:315])-[#7:296]-[#6:297](-[#6:299](-[#7:305]-[#6:306](-[#6:308](-[#6:310]-[#6:311]-[#16:312]-[#6:313])-[#7:309])=[#8:307])-[#6:300]-[#6:301]-[#6:302](-[#8:304])=[#8:303])=[#8:298])=[#8:294])-[#6:291])=[#8:289])-[#6:283]-[#6:284](-[#6:286])-[#6:285])=[#8:281])-[#6:274]-[#6:275]-[#6:276](-[#8:278])=[#8:277])=[#8:272])-[#6:265]-[#6:266]-[#6:267](-[#8:269])=[#8:268])=[#8:263])=[#8:259])-[#6:252]-[#6:253]-[#6:254]-[#6:255]-[#7:256])=[#8:250])-[#6:244]-[#6:245](-[#6:247])-[#6:246])=[#8:242])=[#8:238])-[#6:231]-[#6:232]-[#6:233](-[#8:235])=[#8:234])=[#8:229])-[#6:222]-[#6:223]-[#6:224]-[#6:225]-[#7:226])=[#8:220])=[#8:216])-[#6:209]-[#6:210]-[#6:211](-[#8:213])=[#8:212])=[#8:207])-[#6:200]-[#6:201]-[#6:202](-[#8:204])=[#8:203])=[#8:198])-[#6:192]-[#6:193]-[#16:194]-[#6:195])=[#8:190])-[#6:183]-[#6:184]-[#6:185](-[#8:187])=[#8:186])=[#8:181])-[#6:172]-[#6:173]-[#6:174]-[#7:175]-[#6:176](-[#7:178])=[#7:177])=[#8:170])-[#6:163]-[#6:164]-[#6:165]-[#6:166]-[#7:167])=[#8:161])=[#8:157])-[#6:150]-[#6:151]-[#6:152](-[#8:154])=[#8:153])=[#8:148])=[#8:144])-[#6:138]-[#6:139](-[#6:141])-[#6:140])=[#8:136])-[#6:129]-[#6:130]-[#6:131](-[#8:133])=[#8:132])=[#8:127])=[#8:123])=[#8:119])-[#6:116]-[#6:115]-[#6:114]-4)=[#8:112])=[#8:108])-[#6:104]-[#8:105])=[#8:102])=[#8:98])-[#6:94]-[#8:95])=[#8:92])-[#6:85]-[#6:86]-[#6:87](-[#8:89])=[#8:88])=[#8:83])=[#8:79])=[#8:75])-[#6:69]-[#6:70](-[#8:72])=[#8:71])=[#8:67])-[#6:63]-[#8:64])=[#8:61])-[#6:55]-[#6:56]-[#16:57]-[#6:58])=[#8:53])-[#6:46]-[#6:47]-[#6:48]-[#6:49]-[#7:50])=[#8:44])=[#8:40])(-[#6:33]-[#6:34]-[#6:35]-[#7:36]-[#6:37])-[#16:31]-[#6:30]-3)=[#8:28])-[#6:25]-[#6:24]-[#6:23]-2)=[#8:21])-[#6:18]-[#6:17]-[#6:16]-1)=[#8:14])-[#6:10]-[#8:11])=[#8:8])-[#6:4]>>[#8]-[#6:7](-[#6:9](-[#7:12]-[#6:13](-[#6:15]1-[#7:19](-[#6:20](-[#6:22]2-[#7:26](-[#6:27](-[#6:29]3-[#7:357]-[#6:355](=[#8:356])-[#6:32](-[#7:38]-[#6:39](-[#6:41]-[#7:42]-[#6:43](-[#6:45](-[#7:51]-[#6:52](-[#6:54](-[#7:59])-[#6:55]-[#6:56]-[#16:57]-[#6:58])=[#8:53])-[#6:46]-[#6:47]-[#6:48]-[#6:49]-[#7:50])=[#8:44])=[#8:40])(-[#6:33]-[#6:34]-[#6:35]-[#7:36]-[#6:37])-[#16:31]-[#6:30]-3)=[#8:28])-[#6:25]-[#6:24]-[#6:23]-2)=[#8:21])-[#6:18]-[#6:17]-[#6:16]-1)=[#8:14])-[#6:10]-[#8:11])=[#8:8]
  evidence: Heterologous expression, In vitro assay; doi:10.1038/s41557-022-01063-3

References: doi:10.1038/s41557-022-01063-3